Organism: Homo sapiens

Regulation collected from pathway and interaction resources:
- LAG3 (Lymphocyte activation gene 3 protein) inhibits [this complex] [SIGNOR; PMID 35413245]

Target: CHEBI:166824+CHEBI:53000+HLA-DOA+HLA-DRB4
Identifier: complex of CHEBI:166824_CHEBI:53000_P06340_P13762